PD-L1 monoclonal antibody alleviated MI injury of left ventricular function via modulating CD47/SHP2/SIRPA/SYK/FcGR signalings in tumor associated macrophages
PD-L1 monoclonal antibody alleviated MI injury of left ventricular function via modulating CD47/SHP2/SIRPα/SYK/FcγR signalings in tumor associated macrophages. Deyou Kong, et al. Sci Rep. 2025;15(NA). PMC11748645, F5

PD-L1 and the CD47-SIRPα signaling pathway

Possible Homo sapiens genes, matched automatically to the figure's text: STAT3, MYC, TAM, SYK, CD47, SIRPA
